Organism: Mus musculus

Receptors in cell-cell communication lists:
1. [this ligand]: listed by Baccin 2020; membrane ligand; curators' verdict: correct

Ligand: Igsf4